Entner-Doudoroff pathway II (non-phosphorylative)

Organisms with evidence: Haloferax mediterranei, Thermoplasma acidophilum, Saccharolobus solfataricus, Thermoproteus tenax, Zymomonas mobilis, Escherichia coli str. K-12 substr. MG1655, Pseudomonas simiae, Sulfurisphaera tokodaii, Methylorubrum extorquens AM1, Homo sapiens, Pyrococcus furiosus, Saccharomyces cerevisiae, Hevea brasiliensis, Synechococcus elongatus PCC 7942 = FACHB-805, Methanothermobacter thermautotrophicus str. Delta H, Streptococcus mutans, Mycoplasmoides pneumoniae M129, Lactiplantibacillus plantarum, Arabidopsis thaliana, Thermotoga maritima, Lactococcus lactis, Streptococcus sanguinis, Sulfurisphaera tokodaii str. 7, Trichomonas vaginalis, Clostridium acetobutylicum, Hydrogenobacter thermophilus, Methanococcus maripaludis, Chlamydomonas reinhardtii
Source: MetaCyc

Identifier: NPGLUCAT-PWY
Synonyms: non-phosphorylated glucose catabolism; glucose degradation; non-phosphorylated glucose degradation
Pathway class: Entner-Doudoroff Pathways
Linked pathways: acetyl-CoA -> TCA cycle I (prokaryotic)
Expected taxonomic range: Thermoprotei; Thermoplasmata

Reaction steps:
1. D-glucopyranose + NADP+ => D-glucono-1,5-lactone + NADPH + H+ (EC 1.1.1.119, 1.1.1.360; GLUCOSE-1-DEHYDROGENASE-NADP+-RXN)
   enzyme: glucose dehydrogenase [Haloferax mediterranei], encoded by gdh (HFX_1090); activated by Mn2+ (allosteric), K+ (allosteric), Mg2+ (allosteric), Na+ (allosteric)
   enzyme: glucose dehydrogenase [Thermoplasma acidophilum], encoded by Ta0897
   enzyme: glucose 1-dehydrogenase [NAD(P)+] [Sulfolobus solfataricus], encoded by gdh (O93715)
   enzyme: glucose 1-dehydrogenase [NAD(P)+] [Thermoproteus tenax], encoded by gdh
2. D-glucono-1,5-lactone + H2O => H+ + D-gluconate (EC 3.1.1.17; GLUCONOLACT-RXN; spontaneous)
   enzyme: gluconolactonase, gene not recorded; inhibited by EDTA
   enzyme: gluconolactonase [Zymomonas mobilis], encoded by gnl (ZMO1649)
3. D-gluconate => H2O + 2-dehydro-3-deoxy-D-gluconate (EC 4.2.1.140, 4.2.1.39; GLUCONATE-DEHYDRATASE-RXN)
   enzyme: gluconate dehydratase, gene not recorded
   enzyme: gluconate dehydratase, gene not recorded; activated by Mg2+
   enzyme: gluconate dehydratase [Sulfolobus solfataricus], encoded by SSO3198
   enzyme: gluconate dehydratase [Thermoproteus tenax], encoded by gad
4. 2-dehydro-3-deoxy-D-gluconate <=> D-glyceraldehyde + pyruvate (EC 4.1.2.51; DHDOGALDOL-RXN)
   enzyme: 2-keto-3-deoxygluconate aldolase [Sulfolobus solfataricus], encoded by SSO224174 (O54288); inhibited by hydroxypyruvate
   enzyme: 2-dehydro-3-deoxy-D-gluconate D-glyceraldehyde lyase (pyruvate-forming), gene not recorded (protein 2-keto-3-deoxy-(6-phospho)-gluconate aldolase subunit)
   enzyme: 2-dehydro-3-deoxygluconate aldolase [Escherichia coli], encoded by yagE (b0268); located in cytosol
   enzyme: 2-keto-3-deoxygluconate aldolase [Thermoproteus tenax], encoded by kdgA
5. D-glyceraldehyde + an oxidized unknown electron carrier + H2O => (R)-glycerate + a reduced unknown electron carrier + H+ (EC 1.2.99.8; GLYCERALDEHYDE-DEHYDRO-RXN)
   enzyme: D-glyceraldehyde dehydrogenase, gene not recorded (protein aldehyde dehydrogenase γ subunit + aldehyde dehydrogenase β subunit + aldehyde dehydrogenase αe subunit); cofactors: a [2Fe-2S] iron-sulfur cluster, FAD, guanylyl molybdenum cofactor
6. (R)-glycerate + ATP => H+ + 2-phospho-D-glycerate + ADP (EC 2.7.1.165; GKI-RXN)
   enzyme: glycerate 2-kinase [Escherichia coli], encoded by glxK (b0514), garK (b3124); located in cytosol
   enzyme: glycerate 2-kinase, gene not recorded; activated by ammonium (allosteric), K+ (allosteric)
   enzyme: glycerate 2-kinase [Pseudomonas simiae], encoded by PS417_13970 (A0A1N7UI49)
   enzyme: glycerate 2-kinase, gene not recorded
   enzyme: glycerate 2-kinase [Sulfolobus tokodaii], encoded by ST2037 (STK_20370); cofactors: Co2+
   enzyme: glycerate 2-kinase [Methylobacterium extorquens], encoded by gckA; located in cytosol
7. 2-phospho-D-glycerate <=> phosphoenolpyruvate + H2O (EC 4.2.1.11; 2PGADEHYDRAT-RXN)
   enzyme: phosphoglycerate enolase [Homo sapiens], encoded by ENO2 (P09104), ENO3 (P13929), ENO1 (P06733); located in cytosol
   enzyme: enolase [Pyrococcus furiosus], encoded by eno (PF0215); cofactors: Mn2+, Mg2+; inhibited by citrate (competitive), D-threo-isocitrate
   enzyme: enolase [Saccharomyces cerevisiae], encoded by ENO2 (YHR174W)
   enzyme: enolase, gene not recorded (protein cytosolic enolase); activated by Mg2+; inhibited by diphosphate (competitive), Ni2+ (competitive), 2-phosphoglycolate (competitive), fluoride, Ca2+ (noncompetitive)
   enzyme: enolase, gene not recorded (protein Eno); cofactors: Mg2+; inhibited by phosphate (competitive), fluoride (competitive)
   enzyme: enolase [Hevea brasiliensis], encoded by ENO1 (Q9LEJ0)
   enzyme: enolase [Synechococcus elongatus], encoded by eno (Synpcc7942_0639)
   enzyme: enolase, gene not recorded
   enzyme: phosphopyruvate hydratase [Methanothermobacter thermautotrophicus], encoded by eno (MTH_43)
   enzyme: enolase [Escherichia coli], encoded by eno (b2779); cofactors: Mg2+; inhibited by fluoride; located in cytosol, extracellular space, cytoskeleton
   enzyme: enolase [Streptococcus mutans], encoded by eno (SMU_1247); activated by Mg2+ (allosteric); inhibited by fluoride (competitive), fluoride (noncompetitive), acidulated phosphate fluoride (competitive)
   enzyme: enolase [Mycoplasma pneumoniae], encoded by eno (MPN_606)
   enzyme: enolase [Lactobacillus plantarum], encoded by eno (Q5NJY7)
   enzyme: enolase [Arabidopsis thaliana], encoded by LOC2 (At2g36530); located in cytoplasm
   enzyme: enolase, gene not recorded (protein plastidic enolase); activated by Mg2+; inhibited by Ca2+ (competitive), 2-phosphoglycolate (competitive), diphosphate (competitive), fluoride, Ni2+ (competitive)
   enzyme: enolase [Thermotoga maritima], encoded by eno; located in cytosol
   enzyme: enolase [Methylobacterium extorquens], encoded by eno
8. H+ + phosphoenolpyruvate + ADP => pyruvate + ATP (EC 2.7.1.40; PEPDEPHOS-RXN)
   enzyme: pyruvate kinase, gene not recorded (protein pyruvate kinase α subunit + pyruvate kinase β subunit); cofactors: K+, Mg2+; activated by D-gluconate 6-phosphate (allosteric); inhibited by oxalate, 2-oxoglutarate, citrate
   enzyme: pyruvate kinase, gene not recorded (protein pyruvate kinase subunit); activated by Co2+ (allosteric), Mn2+ (allosteric), Mg2+ (allosteric), phosphoenolpyruvate (allosteric)
   enzyme: pyruvate kinase, gene not recorded (protein pyruvate kinase subunit); cofactors: K+, Mg2+; inhibited by β-D-fructose 1,6-bisphosphate, L-glutamate (allosteric), ATP (allosteric)
   enzyme: pyruvate kinase [Escherichia coli], encoded by pykF (b1676); cofactors: K+, Mg2+; activated by Ca2+, β-D-fructose 1,6-bisphosphate (allosteric), PTSH-MONOMER (allosteric); inhibited by ATP, Ca2+, GTP, succinyl-CoA; located in cytosol
   enzyme: pyruvate kinase [Synechococcus elongatus], encoded by pyk (Q31S39)
   enzyme: pyruvate kinase, gene not recorded (protein pyruvate kinase subunit); activated by Mg2+ (allosteric), Mn2+ (allosteric), β-D-fructose 1,6-bisphosphate (allosteric), ammonium (allosteric), K+ (allosteric); inhibited by phosphate (allosteric)
   enzyme: pyruvate kinase [Lactococcus lactis], encoded by pyk (LL1332); cofactors: Mg2+; activated by β-D-fructose 1,6-bisphosphate (allosteric)
   enzyme: pyruvate kinase [Homo sapiens], encoded by PKLR (P30613)
   enzyme: pyruvate kinase, gene not recorded; cofactors: K+, Mg2+; activated by L-aspartate (allosteric); inhibited by L-glutamate (allosteric), rutin, oxalate, quercetin
   enzyme: pyruvate kinase [Escherichia coli], encoded by pykA (b1854); cofactors: K+, Mg2+; activated by D-ribose 5-phosphate, AMP (allosteric), D-glucose 6-phosphate; inhibited by phosphate (noncompetitive); located in cytosol
   enzyme: pyruvate kinase [Thermotoga maritima], encoded by pyk (TM_0208)
   enzyme: pyruvate kinase, gene not recorded (protein pyruvate kinase subunit); cofactors: K+, Mg2+; activated by L-aspartate, CMP (allosteric), GMP, AMP, phosphate, L-tryptophan, GDP, 3-phospho-D-glycerate, UDP (allosteric); inhibited by oxalate (competitive), ATP (competitive), fumarate, ATP (noncompetitive), oxalate (noncompetitive), Ni2+, Ca2+, citrate
   enzyme: pyruvate kinase [Homo sapiens], encoded by PKM2 (P14618); located in cytosol
   enzyme: pyruvate kinase, gene not recorded
   enzyme: pyruvate kinase, gene not recorded; cofactors: Mn2+, Mg2+; activated by glucose-1,6-bisphosphate, β-D-fructose 1,6-bisphosphate, cyclic-AMP; inhibited by ADP, ATP, L-alanine (allosteric), Ca2+
   enzyme: pyruvate kinase [Thermoproteus tenax], encoded by pyk
   enzyme: pyruvate kinase [Pyrococcus furiosus], encoded by PF1188
   enzyme: pyruvate kinase [Streptococcus sanguinis], encoded by pykF
9. pyruvate + coenzyme A + 2 oxidized ferredoxin [iron-sulfur] cluster <=> acetyl-CoA + CO2 + 2 reduced ferredoxin [iron-sulfur] cluster + H+ (EC 1.2.7.1; PYRUFLAVREDUCT-RXN)
   enzyme: pyruvate:ferredoxin oxidoreductase [Sulfolobus tokodaii], encoded by ST2300 (P72578); cofactors: a [4Fe-4S] iron-sulfur cluster, thiamine diphosphate, Mg2+
   enzyme: pyruvate synthase [Methanothermobacter thermautotrophicus], encoded by porA (MTH_1739) + porB (MTH_1738) + porC (MTH_1740) + porD (MTH_1740.1); cofactors: a [4Fe-4S] iron-sulfur cluster
   enzyme: pyruvate:ferredoxin oxidoreductase, gene not recorded; cofactors: thiamine diphosphate
   enzyme: pyruvate synthase, gene not recorded
   enzyme: pyruvate:ferredoxin oxidoreductase, gene not recorded (protein α subunit + β subunit); cofactors: a [4Fe-4S] iron-sulfur cluster, thiamine diphosphate; inhibited by coenzyme A (competitive)
   enzyme: pyruvate-ferredoxin oxidoreductase, gene not recorded
   enzyme: pyruvate:ferredoxin oxidoreductase [Thermotoga maritima], encoded by porA (TM_0017) + porB (TM_0018) + porC (TM_0015) + porD (TM_0016); cofactors: a [2Fe-2S] iron-sulfur cluster, a [4Fe-4S] iron-sulfur cluster, thiamine diphosphate; inhibited by nitrite
   enzyme: pyruvate:ferredoxin oxidoreductase [Trichomonas vaginalis], encoded by pfoA (Q27088); cofactors: a [4Fe-4S] iron-sulfur cluster, thiamine diphosphate; inhibited by acetyl-CoA (competitive)
   enzyme: pyruvate synthase [Clostridium acetobutylicum], encoded by pfoA (Q97GY6); cofactors: thiamine diphosphate; inhibited by coenzyme A
   enzyme: pyruvate-ferredoxin oxidoreductase, gene not recorded (protein pyruvate-ferredoxin oxidoreductase subunit); cofactors: thiamine, an iron-sulfur cluster
   enzyme: pyruvate:ferredoxin oxidoreductase [Hydrogenobacter thermophilus], encoded by porA (Q9LBF9) + porB (Q9LBF8) + porG (Q9LBF7) + porD (Q9LBG0)
   enzyme: pyruvate ferredoxin oxidoreductase, gene not recorded (protein pyruvate ferredoxin oxidoreductase α subunit + pyruvate ferredoxin oxidoreductase β subunit + pyruvate ferredoxin oxidoreductase δ subunit + pyruvate ferredoxin oxidoreductase γ subunit)
   enzyme: pyruvate:ferredoxin oxidoreductase, gene not recorded
   enzyme: pyruvate synthase [Pyrococcus furiosus], encoded by porG, porD, porB, porA
   enzyme: pyruvate synthase [Hydrogenobacter thermophilus], encoded by porE
   enzyme: pyruvate synthase [Methanococcus maripaludis], encoded by porD, porC, porB, porA
   enzyme: pyruvate synthase [Chlamydomonas reinhardtii], encoded by PFR1

Genes (33): gdh, Ta0897, gnl, SSO3198, gad, SSO224174, yagE, kdgA, glxK, PS417_13970, garK, ST2037, gckA, ENO2, eno, ENO1, ENO3, LOC2, pykF, pyk, PKLR, pykA, PKM2, PF1188, ST2300, porA, porB, porC, porD, pfoA, porG, porE, PFR1
